Relations of Homo sapiens IVD in Comparative Toxicogenomics Database, through Pathway Commons

IVD is affected by 4,4'-sulfonyldiphenol [PMID 34186270]; Bisphenol B [PMID 34186270]; N(alpha)-methyl-L-tryptophan [PMID 31054353]; Resveratrol [PMID 23557933]; acrylamide [PMID 32763439]; aflatoxin B1 [PMID 20106945, 30157460]; benzo[a]pyrene [PMID 27901495, 30157460, 32234424]; benzo[e]pyrene [PMID 30157460]; bisphenol A [PMID 34186270, 37567409]; bisphenol F [PMID 34186270]; cadmium atom [PMID 35301059]; cobalt dichloride [PMID 19320972]; copper(II) sulfate [PMID 19549813]; cyclosporin A [PMID 19770486, 20106945, 25562108]; formaldehyde [PMID 23649840]; hydrogen peroxide [PMID 21179406]; ivermectin [PMID 32959892]; methapyrilene [PMID 30157460]; methyl methanesulfonate [PMID 23649840]; paracetamol [PMID 25704631]; perfluorooctanoic acid [PMID 26879310]; silicon dioxide [PMID 34973136]; sunitinib [PMID 31533062]; urethane [PMID 28818685]; valproic acid [PMID 15901671, 21427059, 23179753, 25979313, 29154799, 29501571].